Caption: Schematic representation of the ornithine–citrulline—arginine-succinic acid—arginine metabolic pathway (ornithine cycle). The abbreviations in the table are indicated by ornithine transcarbamylase (OTC), arginosuccinate synthase (ASS), arginosuccinate lyase (ASL), arginase (Arg), and nitric oxide synthase (NOS)
Paper: Subchronic tolerance trials of graded oral supplementation with ornithine hydrochloride or citrulline in healthy adults. Naoki Miura, et al. Amino Acids. 2022 Dec 26 ;55(3):299-311. PMC9791970, F2
Pathway figure: Subchronic tolerance trials of graded oral supplementation with ornithine hydrochloride or citrulline in healthy adults
